Causal activity model. Organism: Homo sapiens, Xenopus laevis.

1. epoxide hydrolase activity, enabled by EPHX2 [enzymatic activity assay: PMID 24681163]
   EET => DHET [PMID 24681163]
   occurs in: cytosol [PMID 24681163]
2. epoxide hydrolase activity, enabled by ephx2.L [enzymatic activity assay: PMID 24681163]
   EET => DHET [PMID 24681163]
   occurs in: peroxisome [PMID 24681163]
3. epoxide hydrolase activity, enabled by ephx2.L [enzymatic activity assay: PMID 24681163]
   EET => DHET [PMID 24681163]
   occurs in: cytosol [PMID 24681163]
4. epoxide hydrolase activity, enabled by EPHX2 [enzymatic activity assay: PMID 24681163]
   EET => DHET [PMID 24681163]
   occurs in: peroxisome [PMID 24681163]
5. phosphatase activity, enabled by EPHX2 [enzymatic activity assay: PMID 24681163]
   input: lysophosphatidic acid [PMID 24681163]
6. activity of ephx2.L [author statement supported by traceable reference: PMID 24681163]
   is causally upstream of or within regulation of cell growth [author statement supported by traceable reference: PMID 24681163]
7. activity of EPHX2 [author statement supported by traceable reference: PMID 24681163]
   is causally upstream of or within regulation of cell growth [author statement supported by traceable reference: PMID 24681163]

Gene products: EPHX2, ephx2.L

Model: Soluble Epoxide Hydrolase (EPHX2) activity, PMID:24681163